L-arginine biosynthesis in Thermotoga neapolitana (strain ATCC 49049 / DSM 4359 / NBRC 107923 / NS-E)

Class: Amino-acid biosynthesis

Sub-pathway: L-ornithine and N-acetyl-L-glutamate from L-glutamate and N(2)-acetyl-L-ornithine (cyclic)
Step 1 of 1: Arginine biosynthesis bifunctional protein ArgJ, gene argJ (CTN_1181), UniProt Q9Z4S1, EC 2.3.1.35, 2.3.1.1
  N(2)-acetyl-L-ornithine + L-glutamate = N-acetyl-L-glutamate + L-ornithine [RHEA:15349] PMID:10931207
  L-glutamate + acetyl-CoA = N-acetyl-L-glutamate + CoA + H(+) [RHEA:24292] PMID:10931207
  Regulation: Competitively inhibited by L-ornithine.
  Location: Cytoplasm
  Evidence for the pathway: by sequence model

Sub-pathway: N(2)-acetyl-L-ornithine from L-glutamate
Step 1 of 4: Arginine biosynthesis bifunctional protein ArgJ, gene argJ (CTN_1181), UniProt Q9Z4S1, EC 2.3.1.35, 2.3.1.1
  N(2)-acetyl-L-ornithine + L-glutamate = N-acetyl-L-glutamate + L-ornithine [RHEA:15349] PMID:10931207
  L-glutamate + acetyl-CoA = N-acetyl-L-glutamate + CoA + H(+) [RHEA:24292] PMID:10931207
  Regulation: Competitively inhibited by L-ornithine.
  Location: Cytoplasm
  Function: Catalyzes two activities which are involved in the cyclic version of arginine biosynthesis: the synthesis of N-acetylglutamate from glutamate and acetyl-CoA as the acetyl donor, and of ornithine by transacetylation between N(2)-acetylornithine and glutamate.
  Evidence for the pathway: by sequence model
Step 2 of 4: Acetylglutamate kinase, gene argB (CTN_1180), UniProt B9K8S3, EC 2.7.2.8
  N-acetyl-L-glutamate + ATP = N-acetyl-L-glutamyl 5-phosphate + ADP [RHEA:14629]
  Location: Cytoplasm
  Evidence for the pathway: by sequence model
Step 3 of 4: N-acetyl-gamma-glutamyl-phosphate reductase, gene argC (CTN_1182), UniProt Q9Z4S2, EC 1.2.1.38
  N-acetyl-L-glutamate 5-semialdehyde + phosphate + NADP(+) = N-acetyl-L-glutamyl 5-phosphate + NADPH + H(+) [RHEA:21588]
  Location: Cytoplasm
  Function: Catalyzes the NADPH-dependent reduction of N-acetyl-5-glutamyl phosphate to yield N-acetyl-L-glutamate 5-semialdehyde.
  Evidence for the pathway: by sequence model

Sub-pathway: carbamoyl phosphate from bicarbonate
Step 1 of 1: Carbamoyl phosphate synthase large chain, gene carB (CTN_0111), UniProt B9KB91, EC 6.3.4.16, 6.3.5.5
  hydrogencarbonate + L-glutamine + 2 ATP + H2O = carbamoyl phosphate + L-glutamate + 2 ADP + phosphate + 2 H(+) [RHEA:18633]
  hydrogencarbonate + NH4(+) + 2 ATP = carbamoyl phosphate + 2 ADP + phosphate + 2 H(+) [RHEA:18029]
  Cofactors: Mg(2+), Mn(2+)
  Function: Large subunit of the glutamine-dependent carbamoyl phosphate synthetase (CPSase). CPSase catalyzes the formation of carbamoyl phosphate from the ammonia moiety of glutamine, carbonate, and phosphate donated by ATP, constituting the first step of 2 biosynthetic pathways, one leading to arginine and/or urea and the other to pyrimidine nucleotides. The large subunit (synthetase) binds the substrates ammonia (free or transferred from glutamine from the small subunit), hydrogencarbonate and ATP and carries out an ATP-coupled ligase reaction, activating hydrogencarbonate by forming carboxy phosphate which reacts with ammonia to form carbamoyl phosphate.
  Evidence for the pathway: by sequence model

Sub-pathway: L-arginine from L-ornithine and carbamoyl phosphate
Step 2 of 3: Argininosuccinate synthase, gene argG (CTN_1184), UniProt B9K8S7, EC 6.3.4.5
  L-citrulline + L-aspartate + ATP = 2-(N(omega)-L-arginino)succinate + AMP + diphosphate + H(+) [RHEA:10932]
  Location: Cytoplasm
  Evidence for the pathway: by sequence model
Step 3 of 3: Argininosuccinate lyase, gene argH (CTN_1183), UniProt Q9Z4S3, EC 4.3.2.1
  2-(N(omega)-L-arginino)succinate = fumarate + L-arginine [RHEA:24020]
  Location: Cytoplasm
  Evidence for the pathway: by sequence model
